Proposed schematic model for ER-mediated regulation of hepatic hepcidin gene expression and its production via CRBN-ESRRG signaling pathway
Cereblon enhances hepatic hepcidin production through estrogen-related receptor gamma activation. Seungwon An, et al. BMB Rep. 2026 May 31;59(5). PMC13220105, F5

Proposed schematic model for ER-mediated regulation of hepatic hepcidin gene expression and its production via CRBN-ESRRG signaling pathway. ER stress significantly elevates hepatic hepcidin gene expression by upregulating the CRBN-ESRRG signaling pathway, which subsequently increases the production of hepcidin. Elevated hepcidin production results in the regulation of systemic iron homeostasis. This model summarizes the CRBN-ESRRG-HAMP signaling axis linking ER stress to iron metabolism. Solid arrows indicate experimentally supported relationships; dashed arrows indicate untested mechanisms

Candidate Homo sapiens genes, from OCR of the figure and alias matching: ATF6, CRBN, ESRRG, HAMP
Candidate Mus musculus genes, from OCR of the figure and alias matching: Atf6, Crbn, Esrrg, Hamp
